Automatic matches of the figure's words to Homo sapiens gene names (unchecked): ATF6, XBP1, XBP1P1, DDIT3, NFKB1, NELFCD, SPINK5

Caption: A schematic diagram of ERS in immune cells in SLE and LN. An abnormal ER stress (ERS) pathway is closely related to the autoimmune diseases, such as SLE and LN. ERS promotes B cells differentiate into plasma cell and increased antibody secretion by activating IRE1–XBP1 and CHOP pathways. TLR promotes the production of proinflammatory cytokines in macrophages by activating the IRE1αXBP1 pathway. ERS can also activate the ATF6 pathway to further activate the NF-κB inflammatory pathway and promote the secretion of inflammatory factors in macrophages. ERS drives T cell differentiation by activating the IRE1XBP1 pathway and can also activate the CHOP pathway to promote the T cell apoptosis. ERS participates in the formation and release of neutrophil extracellular traps (NETs) and the production of inflammatory cytokines in neutrophils. ERS participates in antigen presentation and cytokine secretion of DCs by activating the IRE1XBP1 and CHOP pathways
Paper: Endoplasmic Reticulum Stress in Systemic Lupus Erythematosus and Lupus Nephritis: Potential Therapeutic Target. Hui-Yuan Li, et al. J Immunol Res. 2023;2023(NA). PMC10484658, F1
Pathway figure: Schematic diagram of ERS in immune cells in SLE and LN
